MNXR134911: 6-methyl-3-oxo-heptanoyl-ACP:NADP+ oxidoreductase

Reaction: 6-methyl-3-hydroxy-heptanoyl-ACP + NADP(+) = 6-methyl-3-oxo-heptanoyl-ACP + NADPH
Not balanced or not checked.
Compounds:
- 6-methyl-3-hydroxy-heptanoyl-ACP (MNXM10367; seedM:cpd11551)
- NADP(+) (MNXM5; chebi:58349), C21H25N7O17P3, charge -3, SMILES NC(=O)C1=CC=C[N+]([C@@H]2O[C@H](COP(=O)([O-])OP(=O)([O-])OC[C@H]3O[C@@H](N4C=NC5=C4N=CN=C5N)[C@H](OP(=O)([O-])[O-])[C@@H]3O)[C@@H](O)[C@H]2O)=C1
- 6-methyl-3-oxo-heptanoyl-ACP (MNXM10369; seedM:cpd11550)
- NADPH (MNXM738702; chebi:57783), C21H26N7O17P3, charge -4, SMILES NC(=O)C1=CN([C@@H]2O[C@H](COP(=O)([O-])OP(=O)([O-])OC[C@H]3O[C@@H](N4C=NC5=C4N=CN=C5N)[C@H](OP(=O)([O-])[O-])[C@@H]3O)[C@@H](O)[C@H]2O)C=CC1
EC numbers: 1.1.1.0

The same reaction in each source database:
- ModelSEED rxn05414 (6-methyl-3-oxo-heptanoyl-ACP:NADP+ oxidoreductase): NADPH + H+ + 6-methyl-3-oxo-heptanoyl-ACP = NADP + 6-methyl-3-hydroxy-heptanoyl-ACP
